Galactose metabolism in Tolumonas auensis (strain DSM 9187 / NBRC 110442 / TA 4)

Class: Carbohydrate metabolism

Member: Galactokinase, gene galK (Tola_2633), UniProt C4LB24, EC 2.7.1.6
  alpha-D-galactose + ATP = alpha-D-galactose 1-phosphate + ADP + H(+) [RHEA:13553]
  Location: Cytoplasm
  Evidence for the pathway: by sequence model
